# Paroxysmal nocturnal hemoglobinuria
Organism: Homo sapiens
Source: DisGeNet, disease

Members (2):
- PIGA, PIGT